Compound: Formimidoyl-fortimicin A
KEGG compound C17979
Also called: Dactimicin; SF-2052

Properties:
* Formula: C18H36N6O6
* Exact mass: 432.2696
* Mol weight: 432.515

Cross-references:
* CAS: 73196-97-1
* PubChem: 96024199
* ChEBI: 81430
* KNApSAcK: C00018260
* NIKKAJI: J39.155G
